Evading apoptosis in cancer
Evading apoptosis in cancer. Kaleigh Fernald, et al. Trends Cell Biol. ;23(12):620-633. PMC4091735, Figure 1

The intrinsic pathway to apoptosis is initiated by activation of BH3-only protein. Among the BH3-only proteins, whose expression is often transcriptionally induced following an apoptotic stimulus, BID is unique in that it is activated by caspase cleavage (by caspases-2 and -8/10); cleaved BID, termed tBID. BH3 proteins trigger the activation of multi-BH domain proteins by direct binding or by inhibition of anti-apoptotic BCL-2 (B-cell lymphoma 2) family proteins. Once activated, multi-BH domain proteins form oligomers that induce MOMP. MOMP prompts pro-apoptotic proteins SMAC and cytochrome c to be released to the cytoplasm, where cytochrome c induces the formation of the Apoptosome. The initiator caspase-9 activated within the Apoptosome initiates the activation of executioner caspase-3 and -7, resulting in apoptosis. Of note, caspase-2 is activated via formation of the PIDDosome, a complex which consists of the adaptor proteins PIDD (p53-induced death domain protein) and RAIDD (RIP-associated protein with a death domain). However, despite identification of this complex, the precise mechanism of caspase-2 activation remains elusive. In addition, only a few cellular substrates of caspase-2, including BID, have been identified. Colored triangles denote that the indicated gene or gene product may be transcriptionally (blue), translationally (red), and post-translationally (green) up- or down-regulated in cancer cells (see text and ).

Possible Homo sapiens genes, matched automatically to the figure's text: BAD, BMF, HRK, BIK, BID, BAX, BOK, XIAP
